Pathway figure: Opportunistic intruders: how viruses orchestrate ER functions to infect cells
Paper: Opportunistic intruders: how viruses orchestrate ER functions to infect cells. Madhu Sudhan Ravindran, et al. Nat Rev Microbiol. ;14(7):407-420. PMC5272919, F1

Caption: a | Protein biosynthesis. The endoplasmic reticulum (ER) is the site for the biosynthesis of membrane and luminal proteins that function in the ER and in the classical secretory pathway, as well as for the biosynthesis of secreted proteins. In this process, a nascent polypeptide client is co-translationally translocated through the SEC61 translocon into the lumen of the ER (for luminal proteins) or laterally into the ER bilayer (for membrane proteins). The client protein then undergoes post-translational modifications to assist in its folding and assembly — tasks that are carried out by dedicated ER-localized enzymes or chaperones (oligosaccharyl transferase (OST), protein disulfide isomerase (PDI) family members and binding immunoglobulin protein (BiP)). b | Protein secretion. After folding and assembly, the client is packaged into a coat protein complex II (COPII)-coated vesicle that buds out of the ER. The client protein is transported through the classical secretory pathway en route to other cellular destinations or to the cell surface for secretion. c | Unfolded protein response (UPR). When a client protein misfolds or misassembles, it triggers the UPR, which stimulates a stress signalling cascade (through the activation of ER membrane sensors) that is intended to rectify the misfolding of proteins. d | ER-associated degradation (ERAD). Despite this effort to rectify protein misfolding, if the client remains terminally misfolded, it is then subjected to degradation by a process known as ERAD. During ERAD, a misfolded substrate is processed and retro-translocated into the cytosol for proteasome-mediated degradation. e | Calcium homeostasis. The ER also stores Ca2+ and controls its homeostasis — a process that is regulated by different calcium channels and pumps in the ER membrane that directly communicate with calcium channels in the plasma membrane. f | Lipid biogenesis. The ER is also the centre for lipid biogenesis, in which different lipid biosynthetic enzymes that are embedded and/or associated with the ER membrane generate lipids (sphingolipids, phospholipids and sterols) that are used for structural or signalling purposes. SH, sulfhydryl group.
